Pathway figure: TRPM2-mediated signalling pathways in oxidative stress-induced neuronal death associated with ischemia/reperfusion brain damage, AD and PD.(A) Delayed neuronal cell death associated with ischemia/reperfusion brain damage
Paper: TRPM2 channel-mediated cell death: An important mechanism linking oxidative stress-inducing pathological factors to associated pathological conditions. Philippa Malko, et al. Redox Biol. 2020 Oct;37:101755. PMC7600390, F2

Caption: TRPM2-mediated signalling pathways in oxidative stress-induced neuronal death associated with ischemia/reperfusion brain damage, AD and PD.(A) Delayed neuronal cell death associated with ischemia/reperfusion brain damage. OS resulting from reperfusion, based on examining H2O2-induced delayed neuronal cell death in human neuroblastoma SH-SY5Y cells, stimulates activation of PKC and NOX, and NOX-mediated ROS production. ROS induces activation of PARP and the TRPM2 channel, and TRPM2-mediated Ca2+ influx. ROS also induces lysosomal dysfunction and lysosomal Zn2+ release. TRPM2-dependent mitochondrial Zn2+ accumulation leads to mitochondrial dysfunction and cell death. The cell death mechanisms or pathways are unclear. Mitochondrial dysfunction also leads to ROS generation. (B) Aβ42-induced cell death in hippocampal neurons associated with AD. Exposure to Aβ42 at pathologically relevant concentrations induces a similar signalling pathway as described in (A) to cause mitochondrial dysfunction and release of cytochrome c. (C) MPP+-induced neuronal cell death related to PD, based on examining MPP+-induced cell death in SH-SY5Y cells. Exposure to MPP+ promotes ROS generation that activates the TRPM2 channel, likely via PARP, leading to intracellular Ca2+ increase, activation of calpain and pro-apoptotic proteins (Bak, Bid and Bad), cyt c release, and caspase-3 activation to initiate apoptotic cell death. Abbreviations: Aβ, amyloid-β peptide; ADPR, ADP-ribose; AD, Alzheimer's disease; cyt c, cytochrome c; MPP+, 1-methyl-4-phenylpyridinium; MPTP, 1-methyl-4-phenyl-1,2,3,6-tetrahydropyridine; NOX, NADPH oxidase; PARP, poly(ADPR) polymerase; PD, Parkinson's disease; PKC, protein kinase C; ROS, reactive oxygen species.
